long-chain-alcohol oxidase
Rhea reaction RHEA:22756

Enzyme classification: EC 1.1.3.20, long-chain-alcohol oxidase
Equation: a long-chain primary fatty alcohol + O2 = a long-chain fatty aldehyde + H2O2
Left side:
- a long-chain primary fatty alcohol [long-chain primary fatty alcohol]: CHEBI:77396; formula CH3OR, charge 0; SMILES *CO
- O2 [dioxygen]: CHEBI:15379; formula O2, charge 0; SMILES O=O
Right side:
- a long-chain fatty aldehyde [long-chain fatty aldehyde]: CHEBI:17176; formula CHOR, charge 0; SMILES *C=O
- H2O2 [hydrogen peroxide]: CHEBI:16240; formula H2O2, charge 0; SMILES OO
Reaction SMILES (left to right): *CO.O=O>>*C([H])=O.[H]OO[H]
Status: approved, chemically balanced.
Gene Ontology function: GO:0046577 long-chain-alcohol oxidase activity
Cross-references: M-CSA M0322; MetaCyc RXN-4444
Specific form of: a primary alcohol + O2 = an aldehyde + H2O2 (RHEA:19829)
General form of 4 reaction(s):
- dodecan-1-ol + O2 = dodecanal + H2O2 (RHEA:69484)
- tetradecan-1-ol + O2 = tetradecanal + H2O2 (RHEA:69488)
- hexadecan-1-ol + O2 = hexadecanal + H2O2 (RHEA:76475)
- hexadecane-1,16-diol + O2 = hydroxyhexadecanal + H2O2 (RHEA:76479)

Enzymes curated in Swiss-Prot (7 proteins, 3 organisms):
- Arabidopsis thaliana (Mouse-ear cress): FAO4A, Long-chain-alcohol oxidase FAO4A (O65709); FAO4B, Long-chain-alcohol oxidase FAO4B (Q94BP3); FAO3, Long-chain-alcohol oxidase FAO3 (Q9LW56; experimental; PMID:18396913); FAO1, Long-chain-alcohol oxidase FAO1 (Q9ZWB9)
- Lotus japonicus (Lotus corniculatus var. japonicus): FAO1, Long-chain-alcohol oxidase FAO1 (B5WWZ8; experimental; PMID:18396913); FAO2, Long-chain-alcohol oxidase FAO2 (B5WWZ9)
- Uncultured marine euryarchaeote: Long-chain alcohol oxidase (A0A075HNX4; experimental; PMID:34709726)

Literature: PMID:16046182, PMID:15358540
